Pathway: AMP biosynthesis via salvage pathway
Organism: Desulfatibacillum aliphaticivorans

Class: Purine metabolism

Sub-pathway: AMP from ADP
Step 1 of 1: Adenylate kinase, gene adk (Dalk_0202), UniProt B8FMP4, EC 2.7.4.3
  AMP + ATP = 2 ADP [RHEA:12973]
  Location: Cytoplasm
  Function: Catalyzes the reversible transfer of the terminal phosphate group between ATP and AMP. Plays an important role in cellular energy homeostasis and in adenine nucleotide metabolism.
  Evidence for the pathway: by sequence model
